A compound

## Properties
- Formula: C4H7N2O3R

## Reactions
- this compound + ATP <=> Adenylyl-[this compound] + Diphosphate (R07459, EC 2.7.7.73, 2.7.7.80)
- Precursor Z + 2 Thiocarboxy-[this compound] <=> Molybdopterin + 2 this compound (R09395, EC 2.8.1.12)
- 1-Deoxy-D-xylulose 5-phosphate + Iminoglycine + Thiocarboxy-[this compound] <=> 2-[(2R,5Z)-2-Carboxy-4-methylthiazol-5(2H)-ylidene]ethyl phosphate + this compound + 2 H2O (R10247, EC 2.8.1.10)
- [this compound]-Gly-Gly-L-Cys + H2O <=> L-Cysteine + this compound (R11524, EC 3.13.1.6)

## Pathways
- Thiamine metabolism (map00730)
- Metabolic pathways (map01100)
- Biosynthesis of cofactors (map01240)

## Modules
- Thiamine biosynthesis, prokaryotes, AIR (+ DXP/tyrosine) => TMP/TPP (M00127)
- Thiamine biosynthesis, prokaryotes, AIR (+ DXP/glycine) => TMP/TPP (M00895)

This compound is Sulfur-carrier protein.
KEGG compound C15810
Also called: [Sulfur-carrier protein]; [Sulfur-carrier protein]-Gly-Gly

## Comment
- Generic compound in reaction hierarchy

## Cross-references
- PubChem: 47205135
